POU2F3: pathway-derived functional interactions
Reactome functional interaction network. Organism: Homo sapiens.

- POU2F3 acts on [expression control] SPRR2A.
- POU2F3 is acted on by [expression control] TAF7.